Reaction: glutathione disulfide + 2-amino-6-acetyl-3,7,8,9-tetrahydro-3H-pyrimido[4,5-b][1,4]diazepin-4-one + H2O = 2 glutathione + 6-pyruvoyl-5,6,7,8-tetrahydropterin
Mass and charge balanced.

The same reaction in each source database:
- MetaCyc: 2-amino-6-acetyl-3,7,8,9-tetrahydro-3H-pyrimido[4,5-b][1,4]diazepin-4-one + glutathione disulfide + H2O <= (6R)-6-pyruvoyl-5,6,7,8-tetrahydropterin + 2 glutathione

Names: pyrimidodiazepine synthase
EC numbers: 1.5.4.1 (pyrimidodiazepine synthase)
Source identifiers: MetaCyc 1.5.4.1-RXN
MetaNetX MNXR198200
